Reaction: diphosphate (MNXM11) + (13Z)-eicosenoyl-CoA (MNXM146661) + H(+) (MNXM1) + AMP (MNXM728294) = (Z)-icos-13-enoic acid (MNXM24465) + ATP (MNXM3) + CoA (MNXM727276)
Mass and charge balanced.

The same reaction in each source database:
- BiGG: AMP C10H12N5O7P + Diphosphate + 13Z-Eicosenoyl Coenzyme A = ATP C10H12N5O13P3 + Coenzyme A + 13Z-Eicosenoic Acid
- BiGG: AMP C10H12N5O7P + Diphosphate + 13Z-Eicosenoyl Coenzyme A = Coenzyme A + ATP C10H12N5O13P3 + 13Z-Eicosenoic Acid
- VMH: ATP + Coenzyme A + Paullinic acid => AMP + Diphosphate + 13Z-Eicosenoyl Coenzyme A

Names: Long-Chain-Fatty-Acid Coenzyme A Ligase

Source identifiers: BiGG HMR_0289, BiGG HMR_2968, VMH HMR_0289, VMH HMR_2968
MetaNetX MNXR158293
